TRNA modification in Methylobacillus flagellatus (strain ATCC 51484 / DSM 6875 / VKM B-1610 / KT)

Class: tRNA modification

Member: tRNA-cytidine(32) 2-sulfurtransferase, gene ttcA (Mfla_0228), UniProt Q1H4T8, EC 2.8.1.-
  cytidine(32) in tRNA + S-sulfanyl-L-cysteinyl-[cysteine desulfurase] + AH2 + ATP => 2-thiocytidine(32) in tRNA + L-cysteinyl-[cysteine desulfurase] + A + AMP + diphosphate + H(+) [RHEA:57048]
  Cofactors: Mg(2+), [4Fe-4S] cluster
  Location: Cytoplasm
  Function: Catalyzes the ATP-dependent 2-thiolation of cytidine in position 32 of tRNA, to form 2-thiocytidine (s(2)C32). The sulfur atoms are provided by the cysteine/cysteine desulfurase (IscS) system.
  Evidence for the pathway: by sequence model
